EC 2.1.1.98: diphthine synthase

Class: Transferases (EC 2.-.-.-) > Transferring one-carbon groups (EC 2.1.-.-) > Methyltransferases (EC 2.1.1.-)
Reaction catalysed:
- 2-[(3S)-amino-3-carboxypropyl]-L-histidyl-[translation elongation factor 2] + 3 S-adenosyl-L-methionine = diphthine-[translation elongation factor 2] + 3 S-adenosyl-L-homocysteine + 3 H(+)
Rhea reactions: 2-[(3S)-amino-3-carboxypropyl]-L-histidyl-[translation elongation factor 2] + 3 S-adenosyl-L-methionine = diphthine-[translation elongation factor 2] + 3 S-adenosyl-L-homocysteine + 3 H(+) (RHEA:36415)
Comments:
- This archaeal enzyme produces the trimethylated product diphthine, which is converted into diphthamide by EC 6.3.1.14.
- Different from the eukaryotic enzyme, which produces diphthine methyl ester (cf. EC 2.1.1.314).
- In the archaeon Pyrococcus horikoshii the enzyme acts on His(600) of elongation factor 2.
Pathways recorded on its proteins:
- Protein modification; peptidyl-diphthamide biosynthesis (51)

Swiss-Prot proteins (51 in 51 organisms):
- Aeropyrum pernix (strain ATCC 700893 / DSM 11879 / JCM 9820 / NBRC 100138 / K1): dphB (Q9YDI2)
- Archaeoglobus fulgidus (strain ATCC 49558 / DSM 4304 / JCM 9628 / NBRC 100126 / VC-16): dphB (O29866)
- Haloarcula marismortui (strain ATCC 43049 / DSM 3752 / JCM 8966 / VKM B-1809) (Halobacterium marismortui): dphB (Q5V2B7)
- Halobacterium salinarum (strain ATCC 29341 / DSM 671 / R1): dphB (B0R4W9)
- Halobacterium salinarum (strain ATCC 700922 / JCM 11081 / NRC-1) (Halobacterium halobium): dphB (Q9HQK6)
- Haloquadratum walsbyi (strain DSM 16790 / HBSQ001): dphB (Q18JS3)
- Halorubrum lacusprofundi (strain ATCC 49239 / DSM 5036 / JCM 8891 / ACAM 34): dphB (B9LV13)
- Metallosphaera sedula (strain ATCC 51363 / DSM 5348 / JCM 9185 / NBRC 15509 / TH2): dphB (A4YHI8)
- Methanocaldococcus jannaschii (strain ATCC 43067 / DSM 2661 / JAL-1 / JCM 10045 / NBRC 100440) (Methanococcus jannaschii): dphB (Q58670)
- Methanocella arvoryzae (strain DSM 22066 / NBRC 105507 / MRE50): dphB (Q0W085)
- Methanococcoides burtonii (strain DSM 6242 / NBRC 107633 / OCM 468 / ACE-M): dphB (Q12XB4)
- Methanococcus aeolicus (strain ATCC BAA-1280 / DSM 17508 / OCM 812 / Nankai-3): dphB (A6UU49)
- Methanococcus maripaludis (strain C5 / ATCC BAA-1333): dphB (A4FYP1)
- Methanococcus maripaludis (strain C6 / ATCC BAA-1332): dphB (A9A6D8)
- Methanococcus maripaludis (strain C7 / ATCC BAA-1331): dphB (A6VJP1)
- Methanococcus maripaludis (strain DSM 14266 / JCM 13030 / NBRC 101832 / S2 / LL): dphB (Q6LZN6)
- Methanococcus vannielii (strain ATCC 35089 / DSM 1224 / JCM 13029 / OCM 148 / SB): dphB (A6US81)
- Methanocorpusculum labreanum (strain ATCC 43576 / DSM 4855 / Z): dphB (A2SQF6)
- Methanoculleus marisnigri (strain ATCC 35101 / DSM 1498 / JR1): dphB (A3CWF9)
- Methanopyrus kandleri (strain AV19 / DSM 6324 / JCM 9639 / NBRC 100938): dphB (Q8TXC7)
- Methanoregula boonei (strain DSM 21154 / JCM 14090 / 6A8): dphB (A7IA21)
- Methanosarcina acetivorans (strain ATCC 35395 / DSM 2834 / JCM 12185 / C2A): dphB (Q8TR14)
- Methanosarcina barkeri (strain Fusaro / DSM 804): dphB (Q467Z4)
- Methanosarcina mazei (strain ATCC BAA-159 / DSM 3647 / Goe1 / Go1 / JCM 11833 / OCM 88) (Methanosarcina frisia): dphB (Q8PUH9)
- Methanosphaera stadtmanae (strain ATCC 43021 / DSM 3091 / JCM 11832 / MCB-3): dphB (Q2NFJ8)
- Methanosphaerula palustris (strain ATCC BAA-1556 / DSM 19958 / E1-9c): dphB (B8GIF8)
- Methanospirillum hungatei JF-1 (strain ATCC 27890 / DSM 864 / NBRC 100397 / JF-1): dphB (Q2FQ45)
- Methanothermobacter thermautotrophicus (strain ATCC 29096 / DSM 1053 / JCM 10044 / NBRC 100330 / Delta H) (Methanobacterium thermoautotrophicum): dphB (O27902)
- Methanothrix thermoacetophila (strain DSM 6194 / JCM 14653 / NBRC 101360 / PT) (Methanosaeta thermophila): dphB (A0B879)
- Natronomonas pharaonis (strain ATCC 35678 / DSM 2160 / CIP 103997 / JCM 8858 / NBRC 14720 / NCIMB 2260 / Gabara) (Halobacterium pharaonis): dphB (Q3IS55)
- Pyrobaculum aerophilum (strain ATCC 51768 / DSM 7523 / JCM 9630 / CIP 104966 / NBRC 100827 / IM2): dphB (Q8ZXR9)
- Pyrobaculum calidifontis (strain DSM 21063 / JCM 11548 / VA1): dphB (A3MU14)
- Pyrobaculum islandicum (strain DSM 4184 / JCM 9189 / GEO3): dphB (A1RU15)
- Pyrobaculum neutrophilum (strain DSM 2338 / JCM 9278 / NBRC 100436 / V24Sta) (Thermoproteus neutrophilus): dphB (B1YAU2)
- Pyrococcus abyssi (strain GE5 / Orsay): dphB (Q9UZ31)
- Pyrococcus furiosus (strain ATCC 43587 / DSM 3638 / JCM 8422 / Vc1): dphB (Q8U377)
- Pyrococcus horikoshii (strain ATCC 700860 / DSM 12428 / JCM 9974 / NBRC 100139 / OT-3): dphB (O58456)
- Saccharolobus islandicus (strain L.S.2.15 / Lassen #1) (Sulfolobus islandicus): dphB (C3MPQ5)
- Saccharolobus islandicus (strain M.14.25 / Kamchatka #1) (Sulfolobus islandicus): dphB (C3MYP9)
- Saccharolobus islandicus (strain M.16.27) (Sulfolobus islandicus): dphB (C3N5D1)
- Saccharolobus islandicus (strain M.16.4 / Kamchatka #3) (Sulfolobus islandicus): dphB (C4KGZ7)
- Saccharolobus islandicus (strain Y.G.57.14 / Yellowstone #1) (Sulfolobus islandicus): dphB (C3NDY5)
- Saccharolobus islandicus (strain Y.N.15.51 / Yellowstone #2) (Sulfolobus islandicus): dphB (C3NHR8)
- Saccharolobus solfataricus (strain ATCC 35092 / DSM 1617 / JCM 11322 / P2) (Sulfolobus solfataricus): dphB (Q97TX8)
- Staphylothermus marinus (strain ATCC 43588 / DSM 3639 / JCM 9404 / F1): dphB (A3DLV7)
- Sulfurisphaera tokodaii (strain DSM 16993 / JCM 10545 / NBRC 100140 / 7) (Sulfolobus tokodaii): dphB (Q971V1)
- Thermococcus gammatolerans (strain DSM 15229 / JCM 11827 / EJ3): dphB (C5A3K4)
- Thermococcus kodakarensis (strain ATCC BAA-918 / JCM 12380 / KOD1) (Pyrococcus kodakaraensis (strain KOD1)): dphB (Q5JFE7)
- Thermococcus onnurineus (strain NA1): dphB (B6YXP9)
- Thermoplasma acidophilum (strain ATCC 25905 / DSM 1728 / JCM 9062 / NBRC 15155 / AMRC-C165): dphB (Q9HJT0)
- Thermoplasma volcanium (strain ATCC 51530 / DSM 4299 / JCM 9571 / NBRC 15438 / GSS1): dphB (Q979Z8)
